GDP-6-deoxy-D-talose biosynthesis (MetaCyc pathway; reactions matched in BKMS-react)

- GDP-6-deoxy-D-talose 4-dehydrogenase (EC 1.1.1.135); GDP-4-dehydro-D-rhamnose reductase (EC 1.1.1.187): GDP-6-deoxy-alpha-D-talose + NADP+ = GDP-4-dehydro-alpha-D-rhamnose + NADPH + H+
   note: NAD+ (see R03396); natural substrates
   ids: KEGG R03398; MetaCyc GDP-6-DEOXY-D-TALOSE-4-DEHYDROGENASE-RXN; BRENDA BR29201
- GDP-6-deoxy-D-talose 4-dehydrogenase (EC 1.1.1.135); GDP-4-dehydro-D-rhamnose reductase (EC 1.1.1.187): GDP-6-deoxy-alpha-D-talose + NAD+ = GDP-4-dehydro-alpha-D-rhamnose + NADH + H+
   note: NADP+ (see R03398); natural substrates
   ids: KEGG R03396; MetaCyc GDP-6-DEOXY-D-TALOSE-4-DEHYDROGENASE-RXN_WOP; BRENDA BR29201_WOP
- GDP-mannose 4,6-dehydratase (EC 4.2.1.47) [Homo sapiens GMDS; Mus musculus Gmds; Escherichia coli K-12 gmd; Arabidopsis thaliana GMD1, MUR1]: GDP-alpha-D-mannose = GDP-4-dehydro-alpha-D-rhamnose + H2O
   note: natural substrates
   ids: KEGG R00888; MetaCyc GDPMANDEHYDRA-RXN; SABIO-RK 588; BRENDA BR426
Gene names in square brackets are Swiss-Prot proteins with that EC number.